# NADH dehydrogenase [ubiquinone] 1 alpha subcomplex subunit 3 (gene NDUFA3, UniProt O95167, HMDBP00129, locus 19q13.42); also called CI-B9, Complex I-B9, NADH-ubiquinone oxidoreductase B9 subunit

Organism: Homo sapiens
Type: enzyme
Location: Single-pass membrane protein; Mitochondrion inner membrane
General function: Involved in NADH dehydrogenase (ubiquinone) activity
Specific function: Accessory subunit of the mitochondrial membrane respiratory chain NADH dehydrogenase (Complex I), that is believed not to be involved in catalysis. Complex I functions in the transfer of electrons from NADH to the respiratory chain. The immediate electron acceptor for the enzyme is believed to be ubiquinone

## Associated metabolites
NADH; Sulfide; Fe2+; NAD; FAD; QH2; Ubiquinone-1; Ubiquinone-2

## References
PMID 15489334, PMID 16959974, PMID 11042152, PMID 9878551, PMID 12611891